SynGO synapse annotation of Camkv
GO-CAM causal activity model. Organism: Rattus norvegicus.
Rationale: Fig1b and Supplementary 1 CAMKv is localized at synapses CaMKv was present in the synaptic plasma membrane and postsynaptic density (PSD) of the adult rat brain (Supplementary Fig. 1b). Immunofluorescence staining further demonstrated the co-localization of CaMKv puncta with the postsynaptic scaffold protein PSD-95 (Fig. 1b).. Experimental description: Experiments were done in cortical neurons Literal "Sprague-Dawley rat embryos were killed at embryonic day 18.The cortical neurons were seeded on a culture plate or culture dishes"

Annotated activities:
1. activity of Camkv [PMID 27796283]
   occurs in: postsynapse (part of cerebral cortex) [PMID 27796283]

Gene products: Camkv